Reaction: O2 + L-Dopa <-> 2 H2O + Oxidized L-Dopa (SABIO-RK)

Bacillus sp. HR03: laccase (EC 1.10.3.2), cotA (B9W2C5). Source: Enhanced expression of a recombinant bacterial laccase at low temperature and microaerobic conditions: purification and biochemical characterization (PMID 20473548).
  - O2 + L-Dopa => H2O + Oxidized L-Dopa; cofactor Cu2+; rate law Michaelis-Menten; recombinant; pH 7.4, 22 °C; Km(L-Dopa) 0.001493 M, concentration(L-Dopa) 0.000213 to 0.0076 M, kcat 194 s^-1